EC 1.14.19.17: sphingolipid 4-desaturase

Other names: dehydroceramide desaturase
Class: Oxidoreductases (EC 1.-.-.-) > Acting on paired donors, with incorporation or reduction of molecular oxygen. The oxygen incorporated need not be derived from O2 (EC 1.14.-.-) > With oxidation of a pair of donors resulting in the reduction of molecular oxygen to two molecules of water (EC 1.14.19.-)
Reaction catalysed:
- an N-acylsphinganine + 2 Fe(II)-[cytochrome b5] + O2 + 2 H(+) = an N-acylsphing-4-enine + 2 Fe(III)-[cytochrome b5] + 2 H2O
Rhea reactions: an N-acylsphinganine + 2 Fe(II)-[cytochrome b5] + O2 + 2 H(+) = an N-acylsphing-4-enine + 2 Fe(III)-[cytochrome b5] + 2 H2O (RHEA:46544)
Comments:
- The enzyme, which has been characterized from plants, fungi, and mammals, generates a trans double bond at position 4 of sphinganine bases in sphingolipids.
- The preferred substrate is dihydroceramide, but the enzyme is also active with dihydroglucosylceramide.
- Unlike EC 1.14.19.29, this enzyme does not contain an integral cytochrome b5 domain and requires an external cytochrome b5.
- The product serves as an important signaling molecules in mammals and is required for spermatide differentiation.
Pathways recorded on its proteins:
- Lipid metabolism; sphingolipid metabolism (5)
- Membrane lipid metabolism; sphingolipid biosynthesis (4)
- Sphingolipid metabolism (1)

Swiss-Prot proteins (20 in 15 organisms):
- Alexandromys fortis (Reed vole) (Microtus fortis): DEGS1 (Q6UQ04)
- Arabidopsis thaliana (Mouse-ear cress): At4g04930 (Q9ZPH4)
- Bos taurus (Bovine): DEGS1 (Q3ZBY7), DEGS2 (Q0II71)
- Caenorhabditis elegans: F33D4.4 (O44186), ttm-5 (G5EC63)
- Candida albicans (strain SC5314 / ATCC MYA-2876) (Yeast): DES1 (Q5AJX2)
- Drosophila melanogaster (Fruit fly): ifc (Q94515)
- Gallus gallus (Chicken): DEGS1 (Q5F3C1)
- Homo sapiens (Human): DEGS1 (O15121), DEGS2 (Q6QHC5)
- Komagataella phaffii (strain GS115 / ATCC 20864) (Yeast) (Pichia pastoris): PAS_chr3_0939 (C4R613)
- Mus musculus (Mouse): Degs1 (O09005), Degs2 (Q8R2F2)
- Oryza sativa subsp. japonica (Rice): Os02g0639600 (Q6H5U3)
- Pongo abelii (Sumatran orangutan) (Pongo pygmaeus abelii): DEGS1 (Q5RE51)
- Rattus norvegicus (Rat): Degs1 (Q5XIF5), Degs2 (Q564G3)
- Schizosaccharomyces pombe (strain 972 / ATCC 24843) (Fission yeast): dsd1 (O59715)
- Xenopus tropicalis (Western clawed frog) (Silurana tropicalis): degs1 (Q68FB8)
